Relations of Homo sapiens SYK in PhosphoSitePlus, through Pathway Commons

SYK changes the state of BLNK [PMID 9341187, 9697839, 9705962, 11071869, 11449366, 11909947 and 9 more]; BTK [PMID 1374684, 1381348, 1708307, 2466336, 2833705, 7518558 and 166 more]; CBL [PMID 7537740, 8649859, 8995358, 9200440, 9525940, 9550384 and 38 more]; LAT2 [PMID 1374684, 1381348, 2466336, 2833705, 7543144, 7624799 and 131 more]; LCP2 [PMID 1374684, 1381348, 1708307, 2466336, 2833705, 7518558 and 161 more]; PLCG1 [PMID 1374684, 1381348, 1656221, 1708307, 2466336, 2833705 and 255 more]; PLCG2 [PMID 1374684, 1381348, 1550550, 1708307, 2011584, 2466336 and 171 more]; SHC1 [PMID 1374684, 1381348, 1708307, 2466336, 2833705, 7518558 and 161 more]; STAT1 [PMID 7521688, 8197134, 8977235, 9153303, 9226159, 9724754 and 137 more]; STAT5A [PMID 7521688, 8977235, 9153303, 9226159, 9573010, 9813040 and 130 more].
SYK controls phosphorylation of ARHGDIB [PMID 15592455, 18180459, 19321744, 20562096, 23628362, 23874979 and 3 more]; BLNK [PMID 9697839, 12456653, 15219998, 21394647, 24667141, 36409827 and 2 more]; BTK [PMID 7518558, 8629002, 8630736, 9188445, 9326643, 10051622 and 32 more]; CBL [PMID 9525940, 9550384, 9890970, 9988765, 10551821, 10829062 and 31 more]; CFTR [PMID 21807898, 21930781]; CTTN [PMID 9748248, 12522270, 15056655, 15570572, 16497976, 17016520 and 61 more]; DEPTOR [PMID 34634301]; DOCK2 [PMID 35079145]; DUSP3 [PMID 12447358, 20068231, 24719451]; FCGR2A [PMID 8756631, 16946300, 17360941, 18083107, 21403953, 21552520 and 2 more]; FCGR2C [PMID 8756631, 16946300, 17360941, 18083107, 21403953]; GCSAM [PMID 17489982, 17823310, 20090780, 21394647, 21552520, 31362927]; HCLS1 [PMID 9104825, 9550384, 15166239, 15795233, 16782030, 18587398 and 3 more]; IKZF1 [PMID 19690332, 22115753, 23071339, 23186163, 23749302, 24667141 and 1 more]; LAT2 [PMID 14722116, 15010370, 16497976, 16946300, 17993265, 18180459 and 7 more]; LAX1 [PMID 12359715, 19605366, 19690332, 19901323, 21394647, 23874979]; LCP2 [PMID 8702662, 8995445, 9884330, 10026222, 11046020, 11050236 and 22 more]; MAPT [PMID 14999081, 15356202, 16115884, 17562708, 18070606, 19542604 and 4 more]; PIP5K1B [PMID 19553680]; PLCG1 [PMID 1708307, 8657103, 9697839, 11507089, 11839772, 12029091 and 99 more]; PLCG2 [PMID 1708307, 8657103, 11507089, 11606584, 12181444, 12461567 and 28 more]; PRDX2 [PMID 20562096, 21609022, 22461510, 33535382]; PTPN11 [PMID 8041791, 11684012, 12531430, 12721296, 15710330, 16250012 and 33 more]; RHBG [PMID 18635543]; SHC1 [PMID 7896829, 8663278, 9121430, 9199344, 9566877, 9710204 and 13 more].
SYK controls phosphorylation of SLC4A1 [PMID 1998697, 2065070, 6681814, 10942405, 12070037, 15649129 and 9 more]; SNCA [PMID 11078745, 11162638, 11744621, 11821392, 12893833, 24412932 and 2 more]; STAT1 [PMID 8197134, 9153303, 9724754, 10542198, 10645003, 10748192 and 131 more]; STAT5A [PMID 9153303, 9573010, 9813040, 10803464, 10849428, 11046040 and 124 more]; STING1 [PMID 34933455].
SYK has its phosphorylation controlled by CHEK1 [PMID 22322096, 22585575, 27251275]; LYN [PMID 7513017, 8657103, 9042338, 9050880, 9535867, 9820500 and 72 more]; PRKAA1 [PMID 22848421].
SYK has its state changed by LYN [PMID 1374684, 1381348, 1874735, 2466336, 2833705, 7513017 and 211 more].